Reaction: GDP-L-fucose + beta-D-galactosyl-R <-> GDP + alpha-L-Fucosyl-1,2-beta-D-galactosyl-R (SABIO-RK)